G00145 (cpd29778) in ModelSEED biochemistry

Formed in:
- Palmitoyl-CoA + G00144 <=> CoA + G00145 (rxn34311)
Consumed in:
- Dolichyl phosphate D-mannose + G00145 <=> Dolichyl phosphate + G00146 (rxn31283, EC 2.4.1.-)